Pathway figure: Mammalian AKT, the Emerging Roles on Mitochondrial Function in Diseases
Paper: Mammalian AKT, the Emerging Roles on Mitochondrial Function in Diseases. Xiaoxian Xie, et al. Aging Dis. 2022 Feb;13(1):157-174. PMC8782557, F1
Candidate Homo sapiens genes, from OCR of the figure and alias matching: MLST8, IRS1, SIRT1, CD38, ATM, PARP1

Caption: Classification of AKT activations pathways. There are five main types of AKT activation pathways: NAD+-related pathways, the DJ-1 pathway, mTOR signaling, the AMPK pathway, and the heat shock protein-related pathway. Abbreviations: PARPs, poly-adenosine diphosphate-ribose polymerases; ATM, ataxia telangiectasia mutated kinase; NEMO, NF-kappa-B essential modulator; mTOR, mammalian target of rapamycin; mLST8, mammalian lethal with SEC13 protein 8; 4EBP1, eukaryotic translation initiation factor 4E binding protein 1; AMPK, adenosine monophosphate-activated protein kinase; IRS-1, insulin receptor substrate-1; PI3K, phosphoinositide 3-kinase; HSP, heat shock protein.
